Biosynthesis of Rc-AIP1 in Ruminiclostridium cellulolyticum H10

Organism: Ruminiclostridium cellulolyticum H10 (NCBI taxon 394503)
Biosynthetic class: ribosomal, RiPP
Locus: CP001348.1, positions 2487000-2494800. Evidence linking the locus to the compound: Knock-out studies
Annotation: completeness unknown, quality questionable.

Compounds
- Rc-AIP1: SMILES O=C1NC(CO)C(=O)NC(CC2=CC=C(O)C=C2)C(=O)N[C@@H](CS)C(=O)NC(CC2=C[NH]C3=CC=CC=C23)C(=O)NC(CC2=CC=CC=C2)C(=O)NC1CC1=C[NH]C2=CC=CC=C12; database ids npatlas:NPA033520

Genes, in cluster order
- Ccel_2122 (ACL76466.1; 547 aa, - strand): Resolvase domain protein
- Ccel_2123 (ACL76467.1; 425 aa, - strand): glycosyl hydrolase 53 domain protein
- Ccel_2124 (ACL76468.1; 44 aa, - strand): hypothetical protein
- Ccel_2125 (ACL76469.1; 431 aa, + strand): signal transduction histidine kinase regulating citrate/malate metabolism
- Ccel_2126 (ACL76470.1; 44 aa, - strand): hypothetical protein. predicted role: biosynthetic; domains TIGR04223
- Ccel_2127 (ACL76471.1; 194 aa, - strand): Accessory gene regulator B. predicted role: biosynthetic; domains AgrB

References: PMID 33625794, doi:10.1002/anie.202016378